linoleoylcarnitine
Homo sapiens, Comparative Toxicogenomics Database, MeSH C037735

Effects on cell and tissue processes:
- [[Polystyrenes results in increased abundance of Microplastics] which affects metabolic process] which results in decreased abundance of linoleoylcarnitine, in Liver, Epithelial Cells, Cell Line, Transformed (PMID 38065500)
